ABI2
Organism: Homo sapiens
Identifier: Q9NYB9
Protein name: Abl interactor 2

Regulation collected from pathway and interaction resources:
1. ABL1 (Tyrosine-protein kinase ABL1) activates ABI2 [Adhesome, HINT, HPRD, IntAct, PhosphoPoint, SPIKE, Wang; PMID 12569093, 17101133, 7590236, 27229929, 33961781]
2. ABL2 (Tyrosine-protein kinase ABL2) acts on ABI2 [HINT, HuRI, PhosphoPoint; PMID 33961781]
3. NHS (Actin remodeling regulator NHS) activates ABI2 [SIGNOR; PMID 20332100]
4. RAC1 (Ras-related C3 botulinum toxin substrate 1) activates ABI2 [Adhesome, Cui2007, Wang; PMID 19363480]
5. Signalling regulators without a cited paper, each activates ABI2: AKT1, BMPR1B, BTK, CSK, DDR1, STYK1, TGFBR2, TNK2 [Wang]; CDK5, DYRK4, GSK3B, JAK2, MET, NEK9, PAK1, PRKCI, ZAP70 [PhosphoNetworks, Wang]
6. Signalling regulators without a cited paper, each inhibits ABI2: RAC2, RAC3 [Wang]
7. AR (Androgen receptor) regulates transcription of ABI2 [HTRIdb; PMID 20610535]
8. MYC (Myc proto-oncogene protein) represses transcription of ABI2 [TFactS; PMID 11085504]
9. Binding partners, no direction known: ABI1 [HINT, HuRI; PMID 33961781]; ADAM19 [Lit-BM-17, SPIKE; PMID 12463424]; BLOC1S6 [HuRI, IntAct; PMID 25416956, 29892012]; BRK1 [HINT, Lit-BM-17, Wang; PMID 19363480, 21107423, 24439376, 33961781, 36114192]; CCDC102B [HuRI, IntAct; PMID 25416956, 29892012]; CEP44 [HINT, HuRI; PMID 33961781]; CTNNBL1 [Cui2007, Wang]; CYFIP1 [HINT, Lit-BM-17, Wang; PMID 19363480, 21107423, 24439376, 33961781, 36114192]; DTNB [HuRI, IntAct; PMID 25416956, 29892012, 31515488]; EFS [HuRI, IntAct; PMID 25416956, 29892012, 31515488]; ENAH [Adhesome, HPRD, Wang; PMID 17101133]; EPS8L1 [HINT, HuRI; PMID 33961781]; GFAP [HuRI, IntAct; PMID 32296183, 32814053]; HNRNPK [HuRI, IntAct; PMID 25416956, 29892012]; HOMER3 [HINT, HuRI, IntAct; PMID 33961781, 25416956, 29892012]; IFT20 [HPRD, HuRI, IntAct, SPIKE; PMID 16189514, 25416956, 29892012]; IHO1 [HuRI, IntAct; PMID 21516116, 25416956, 29892012]; KIFC3 [HuRI, IntAct; PMID 25416956, 29892012]; KRT15 [HPRD, HuRI, IntAct, SPIKE; PMID 16189514, 25416956, 29892012]; KRT19 [HPRD, HuRI, SPIKE; PMID 16189514]; KRT20 [HPRD, SPIKE; PMID 16189514]; LMO2 [HuRI, IntAct; PMID 25416956, 29892012]; NCK2 [Adhesome, HINT, HPRD, HuRI, IntAct, SPIKE, Wang; PMID 16189514, 26186194, 26871637, 33961781, 25416956, 29892012, 32296183, 16713569]; NCKAP1 [HINT, Lit-BM-17, Wang; PMID 19363480, 21107423, 24439376, 33961781, 35271311, 36114192]; NHSL2 [HuRI, IntAct; PMID 32296183]; PCDH10 [ELM, Lit-BM-17; PMID 24439376, 24439377]; PCM1 [HPRD, SPIKE; PMID 16189514]; PIN1 [HuRI, IntAct; PMID 25416956, 29892012]; PIR [Cui2007, Wang]; PPIF [HuRI, IntAct; PMID 25416956, 29892012]
10. Binding partners, no direction known: PRKAA2 [HuRI, IntAct; PMID 25416956, 29892012]; PRR16 [HuRI, IntAct; PMID 25416956, 29892012]; SCGN [HINT, HuRI; PMID 33961781]; SH3KBP1 [Adhesome, HPRD, SPIKE, Wang; PMID 10858458, 16189514]; SNAP23 [HPRD, SPIKE; PMID 16189514]; STAM2 [HuRI, IntAct; PMID 25416956, 29892012]; TLE5 [HuRI, InnateDB, IntAct; PMID 25416956, 29892012]; TRIM32 [HINT, HPRD, HuRI, IntAct; PMID 18632609, 25910212, 33961781, 25416956, 29892012, 31515488, 32296183]; VCL [Adhesome, HPRD, SPIKE; PMID 16189514]; WASF1 [Cui2007, HINT, Lit-BM-17, Wang; PMID 19363480, 21107423, 24439376, 33961781, 35271311, 36114192]; WASF2 [Cui2007, HINT, HPRD, Wang; PMID 17101133, 33961781, 35271311]; WASF3 [Cui2007, HINT, HuRI, Wang; PMID 33961781]; WASHC3 [HuRI, IntAct; PMID 16189514, 29892012, 31515488]; WIPF1 [HuRI, IntAct; PMID 25416956, 29892012]; ZNF688 [HINT, HuRI; PMID 26871637]

Intercellular roles and location: intracellular, intracellular intercellular related